Pathway figure: Synergy between intrinsic PI3K/Akt/mTOR signaling and the IR/MASH microenvironment amplifies immune evasion and reveals therapeutic targets
Paper: The PI3K/Akt/mTOR Pathway: Immuno-Metabolic Orchestration in IR/MASH-Associated Hepatocellular Carcinoma. Jian Zhao, et al. Int J Biol Sci. 2025;21(14). PMC12594554, F3
Automatic matches of the figure's words to Homo sapiens gene names (unchecked): CD163, CD209, CD36, CCL17, CCL1, CCL22, CCL18, CCL24, CXCL13, FOXP3, MTOR, AHR, ARG1

Caption: Synergy between intrinsic PI3K/Akt/mTOR signaling and the IR/MASH microenvironment amplifies immune evasion and reveals therapeutic targets. In HCC cells, intrinsic PI3K/Akt/mTOR signaling converges with extrinsic cues from the IR/MASH microenvironment to drive robust immune evasion. (A) Synergy in PD-L1 Upregulation: The MASH microenvironment, characterized by an inflammatory milieu (e.g., TNF-α, IL-6) and hypoxia, synergizes with the PI3K/Akt/mTOR pathway to enhance the activity of transcription factors (NF-κB, STAT3, HIF-1α), leading to supra-additive upregulation of PD-L1 and subsequent Teff inhibition. (B) Synergy in EMT Promotion: The fibrotic MASH microenvironment, rich in TGF-β, activates the canonical SMAD pathway. This synergizes with the PI3K/Akt pathway's stabilization of the EMT-TF Snail, driving a robust EMT program. This network is further amplified by PD-L1 intrinsic signaling and the inflammatory-oncogenic CCRK axis, which is co-activated by IL-6 and androgens via the androgen receptor (AR). (C) Therapeutic Opportunities: This complex network reveals multiple points for therapeutic intervention, including PI3K/mTOR inhibitors, ICIs, anti-inflammatory agents, HIF inhibitors, and TGF-β inhibitors, highlighting the potential for mechanism-based combination strategies
